LAMA4: pathway-derived functional interactions
Reactome functional interaction network. Organism: Homo sapiens.

- LAMA4 acts on [catalysis, same complex] FYN.
- LAMA4 is acted on by [catalysis, same complex, shared input] PTK2, PTK2B.
- LAMA4 is acted on by [expression control] JUN, USF1, USF2.
- LAMA4 is functionally linked, without direction, to [same complex, shared input] ACTB, ACTBL2, ACTG1, ACTN1, ACTN2, ACTN4, AGRN, CAV1, DMBT1, FLNA, FLNB, HSPG2, ITGA1, ITGA10, ITGA11, ITGA2, ITGA2B, ITGA3, ITGA4, ITGA5, ITGA6, ITGA7, ITGA8, ITGA9, ITGAD, ITGAE, ITGAL, ITGAM, ITGAV, ITGAX, ITGB1, ITGB2, ITGB3, ITGB4, ITGB5, ITGB6, ITGB7, ITGB8, ITGBL1, NID1, NID2, NTN4, VCL.
- LAMA4 is functionally linked, without direction, to [same complex] COL10A1, COL11A1, COL11A2, COL12A1, COL13A1, COL14A1, COL15A1, COL16A1, COL17A1, COL1A1, COL1A2, COL20A1, COL27A1, COL2A1, COL3A1, COL4A1, COL4A2, COL4A3, COL4A4, COL4A5, COL4A6, COL5A1, COL5A2, COL5A3, COL6A1, COL6A2, COL6A3, COL8A1, COL8A2, COL9A1, COL9A2, COL9A3, FN1, LAMB1, LAMB2, LAMC1, LAMC3.
- LAMA4 is functionally linked, without direction, to [shared input] LIMS1, PARVA, PARVB.